# SAF1 (SCF ubiquitin ligase complex subunit SAF1)

Organism: Saccharomyces cerevisiae
Source: UbiBrowser, known E3 ligase substrates

E3 family: Other

Substrates (2):
- AAH1 (adenine deaminase): PMID 22199232
- URA7 (CTP synthase URA7): PMID 22199232
